Relations of Homo sapiens MIR1296 in Comparative Toxicogenomics Database, through Pathway Commons

MIR1296 is affected by 17beta-estradiol [PMID 22950660]; Triton X-100 [PMID 25377654]; progesterone [PMID 22950660].